probable two-component sensor (PA2480)

Organism: Pseudomonas aeruginosa PAO1
Location: Cytoplasmic Membrane
General function: signal transduction, phosphorylation
Specific function: phosphorelay sensor kinase activity, signal transducer activity, transferase activity, transferring phosphorus-containing groups